Archaeosine-tRNA biosynthesis in Thermoplasma acidophilum (strain ATCC 25905 / DSM 1728 / JCM 9062 / NBRC 15155 / AMRC-C165)

Class: tRNA modification

Member: Archaeosine synthase subunit alpha, gene arcS (Ta0924), UniProt Q9HJP3, EC 4.3.3.-
  7-cyano-7-carbaguanosine(15) in tRNA + L-lysine => 7-N-[(5S)-5-amino-5-carboxypentyl]formamidino-7-deazaguanosine(15) in tRNA [RHEA:63216] PMID:31740832
  Function: Functions in the biosynthesis of archaeosine, a modified nucleoside present in the dihydrouridine loop (D-loop) of archaeal tRNAs. Catalyzes the addition of L-lysine to the cyano group of 7-cyano-7-deazaguanine (preQ0)-modified tRNAs at position 15, to generate q0kN15-tRNA, a q0N lysine adduct identified as 7-N-[(5S)-5-amino-5-carboxypentyl]formamidino-7-deazaguanosine.
  Evidence for the pathway: experimental (PMID:31740832)
Member: tRNA-guanine(15) transglycosylase, gene tgtA (Ta1493), UniProt Q9HI54, EC 2.4.2.48
  guanosine(15) in tRNA + 7-cyano-7-carbaguanine = 7-cyano-7-carbaguanosine(15) in tRNA + guanine [RHEA:43164]
  Cofactors: Zn(2+)
  Evidence for the pathway: by sequence model
